Text mining of the figure suggests these Homo sapiens genes: GDF11, BAMBI, ALK, TRAF6

Caption: The signal transduction of GDF11. The figure displays the canonical signal transduction mediated by R-SMAD (SMAD 2/3, SMAD 1,5,8), assisted by the Co-SMAD (SMAD4). The signal could inhibited by inhibitory SMAD (I-SMAD) 6 or 7 or by the SMAD specific E3 ubiquitin protein ligase (SMURF). Extracellularly, GDF11 could be inhibited by the BMP and activin membrane-bound inhibitor (BAMBI), or the action of proteins such as Follistatin, Decorin, and GDF-associated serum protein-1 (GASP-1) and GASP-2. The non-canonical pathway is driven particularly by the Mitogen Activated Proteins Kinases (MAPK), signaling continues to the tumor necrosis factor receptor-associated factor (TRAF) 2 or 6; and TGF-β activated kinase 1 (TAK1), which in addition uses the TAK1 binding protein (TAB) 1 and one of both 2 or 3. Non-canonical regulation could influence the nuclear factor kappa B (NF-kB) among others, and the inhibition of this pathway could be blocked by protein phosphatases (PP).
Paper: GDF11 Implications in Cancer Biology and Metabolism. Facts and Controversies. Arturo Simoni-Nieves, et al. Front Oncol. 2019;9:1039. PMC6803553, Figure 3
Pathway figure: Signal transduction of GDF11
